LPS lipid A biosynthesis in Prochlorococcus marinus (strain SARG / CCMP1375 / SS120)

Class: Bacterial outer membrane biogenesis

Member: Bifunctional protein GlmU, gene glmU (Pro_1050), UniProt Q7VBP2, EC 2.7.7.23, 2.3.1.157
  alpha-D-glucosamine 1-phosphate + acetyl-CoA = N-acetyl-alpha-D-glucosamine 1-phosphate + CoA + H(+) [RHEA:13725]
  N-acetyl-alpha-D-glucosamine 1-phosphate + UTP + H(+) = UDP-N-acetyl-alpha-D-glucosamine + diphosphate [RHEA:13509]
  Cofactors: Mg(2+)
  Location: Cytoplasm
  Function: Catalyzes the last two sequential reactions in the de novo biosynthetic pathway for UDP-N-acetylglucosamine (UDP-GlcNAc). The C-terminal domain catalyzes the transfer of acetyl group from acetyl coenzyme A to glucosamine-1-phosphate (GlcN-1-P) to produce N-acetylglucosamine-1-phosphate (GlcNAc-1-P), which is converted into UDP-GlcNAc by the transfer of uridine 5-monophosphate (from uridine 5-triphosphate), a reaction catalyzed by the N-terminal domain.
  Evidence for the pathway: by sequence model
Member: UDP-3-O-acylglucosamine N-acyltransferase, gene lpxD (Pro_0863), UniProt Q7VC79, EC 2.3.1.191
  a UDP-3-O-[(3R)-3-hydroxyacyl]-alpha-D-glucosamine + a (3R)-hydroxyacyl-[ACP] = a UDP-2-N,3-O-bis[(3R)-3-hydroxyacyl]-alpha-D-glucosamine + holo-[ACP] + H(+) [RHEA:53836]
  Function: Catalyzes the N-acylation of UDP-3-O-acylglucosamine using 3-hydroxyacyl-ACP as the acyl donor. Is involved in the biosynthesis of lipid A, a phosphorylated glycolipid that anchors the lipopolysaccharide to the outer membrane of the cell.
  Evidence for the pathway: by sequence model
